Pathway figure: Untangling the crosstalk between BRCA1 and R-loops during DNA repair
Paper: Untangling the crosstalk between BRCA1 and R-loops during DNA repair. Marta San Martin Alonso, et al. Nucleic Acids Res. 2021 May 21;49(9):4848-4863. PMC8136775, F1
Possible Homo sapiens genes, matched automatically to the figure's text: XRCC4, RAD51, EXO1, DNA2, BLM, PALB2, BRCA2, RAD52, PARP1
Possible Mus musculus genes, matched automatically to the figure's text: Xrcc4, Rad51, Exo1, Dna2, Blm, Palb2, Brca2, Rad52, Dss1, Parp1

Caption: (A) Different repair pathways for DSB lesions. Cells exhibit different pathways to respond to the deleterious DSB lesions. Canonical non-homologous end joining (cNHEJ) mediates the ligation between both broken ends in a low fidelity manner. During homologous recombination (HR), cells use a homologous sequence as a template, repairing the break in an error-free manner. Single strand annealing (SSA) uses longer stretches of homologous sequences in cis for repair whereas alternative end joining (aEJ) uses microhomologies, both resulting in inaccurate repair. (B) HR and its associated proteins. In S-G2 phase, cells can respond to toxic DSBs by means of HR. In this faithful pathway, the MRN complex together with CtIP initiates short-range resection of the 5' ends at both sides of the broken DNA. DNA2 nuclease and the interacting BLM helicase or EXO1 nuclease generate long filaments of ssDNA. This filament is then coated by RPA protein, which is rapidly exchanged by RAD51 recombinase with the help of BRCA2, in complex with BRCA1 and PALB2. This permits strand invasion of the sister chromatid to give rise to the D-loop needed for DNA synthesis and termination of the repair process.
